Relations of Homo sapiens EPS15 in PhosphoSitePlus, through Pathway Commons

EPS15 has its phosphorylation controlled by MAPK14 [PMID 18088087, 19276368, 19413330, 19651622, 19664994, 20058876 and 32 more].